Relations of Homo sapiens EVA1B in Comparative Toxicogenomics Database, through Pathway Commons
Gene-to-gene relations here were derived automatically, often by joining two papers through a shared chemical. They need not mean that one gene acts on the other.

EVA1B has its expression controlled by NOG [PMID 27188386]; PPARA [PMID 19710929]; TP53 [PMID 19946333].
EVA1B has its state changed by AQP7 [PMID 11972053, 32406909]; AQP9 [PMID 11972053, 19341753, 32406909]; AS3MT [PMID 28537708, 32406909]; CTSL [PMID 23968587, 32406909]; GSTO1 [PMID 16930657, 32406909]; PNP [PMID 12928150, 19248796, 32406909]; SLCO1B1 [PMID 16479312, 32406909].
EVA1B is affected by 17beta-estradiol [PMID 23019147, 31614463]; 2,3,7,8-tetrachlorodibenzodioxine [PMID 20106945, 21632981, 26238291, 28922406]; 4,4'-sulfonyldiphenol [PMID 31601247]; FR900359 [PMID 37730182]; Licochalcone B [PMID 33647349]; N-Nitrosopyrrolidine [PMID 32234424]; O-methyleugenol [PMID 32234424]; arsenite(3-) [PMID 32406909]; atrazine [PMID 22378314]; benzene-1,2,4-triol [PMID 17572062]; benzo[a]pyrene [PMID 20106945, 21632981, 22228805, 27901495, 32234424]; bisphenol A [PMID 28505145, 31601247]; cadmium atom [PMID 35301059]; caffeine [PMID 35688186]; calcitriol [PMID 21592394]; cisplatin [PMID 27392435]; dicrotophos [PMID 28302478]; dimethyl sulfoxide [PMID 24834073]; dorsomorphin [PMID 27188386]; doxorubicin [PMID 29803840]; ethylparaben [PMID 37690743]; fulvestrant [PMID 31601247]; lead(0) [PMID 28903495]; methylmercury chloride [PMID 28001369]; niclosamide [PMID 36318118].
EVA1B is affected by paracetamol [PMID 29067470]; phenylmercury acetate [PMID 26272509, 27188386]; pirinixic acid [PMID 19710929]; potassium dichromate [PMID 23718831]; quercetin [PMID 21632981]; testosterone [PMID 21592394]; urethane [PMID 28818685]; valproic acid [PMID 29154799].
EVA1B is in a complex with G3BP1.